L-leucine biosynthesis in Buchnera aphidicola subsp. Thelaxes suberi

Class: Amino-acid biosynthesis

Sub-pathway: L-leucine from 3-methyl-2-oxobutanoate
Step 1 of 4: 2-isopropylmalate synthase, gene leuA, UniProt O31287, EC 2.3.3.13
  3-methyl-2-oxobutanoate + acetyl-CoA + H2O = (2S)-2-isopropylmalate + CoA + H(+) [RHEA:21524]
  Location: Cytoplasm
  Function: Catalyzes the condensation of the acetyl group of acetyl-CoA with 3-methyl-2-oxobutanoate (2-ketoisovalerate) to form 3-carboxy-3-hydroxy-4-methylpentanoate (2-isopropylmalate).
  Evidence for the pathway: by similarity
Step 2 of 4: 3-isopropylmalate dehydratase large subunit, gene leuC, UniProt O31293, EC 4.2.1.33
  (2R,3S)-3-isopropylmalate = (2S)-2-isopropylmalate [RHEA:32287]
  Cofactors: [4Fe-4S] cluster
  Function: Catalyzes the isomerization between 2-isopropylmalate and 3-isopropylmalate, via the formation of 2-isopropylmaleate.
  Evidence for the pathway: by sequence model
Step 2 of 4: 3-isopropylmalate dehydratase small subunit, gene leuD, UniProt O31294, EC 4.2.1.33
  (2R,3S)-3-isopropylmalate = (2S)-2-isopropylmalate [RHEA:32287]
  Function: Catalyzes the isomerization between 2-isopropylmalate and 3-isopropylmalate, via the formation of 2-isopropylmaleate.
Step 3 of 4: 3-isopropylmalate dehydrogenase, gene leuB, UniProt O31292, EC 1.1.1.85
  (2R,3S)-3-isopropylmalate + NAD(+) = 4-methyl-2-oxopentanoate + CO2 + NADH [RHEA:32271]
  Cofactors: Mg(2+), Mn(2+)
  Location: Cytoplasm
  Evidence for the pathway: by sequence model
